CMC4 (mature T-cell proliferation 1 neighbor)
Signalling relations curated in SPIKE. Organism: Homo sapiens.

Interacts with: EWSR1 (Y2H) [PMID 16189514]